Drug: Valacyclovir hydrochloride (USP)
KEGG drug D00398
Also called: Valaciclovir hydrochloride (JP18); Valtrex (TN)

[Properties]
- Formula: C13H20N6O4. HCl
- Exact mass: 360.1313
- Mol weight: 360.80

[Efficacy]
- Antiviral, DNA polymerase inhibitor

[Diseases]
- Herpes labialis
- Genital herpes
- Herpes zoster
- Chickenpox

[Targets]
- Herpesvirus DNA polymerase

[Pathways of the targets]
- Viral replication (ko03240)

[Class]
- Antiviral
- DG02840  Anti-herpesvirus agent

[Products]
- VALACYCLOVIR (A-S Medication Solutions), VALACYCLOVIR (A-S Medication Solutions), VALACYCLOVIR (A-S Medication Solutions), VALACYCLOVIR (A-S Medication Solutions), VALACYCLOVIR (Bryant Ranch Prepack), VALACYCLOVIR (Bryant Ranch Prepack), VALACYCLOVIR (Camber Pharmaceuticals), VALACYCLOVIR (Chartwell RX), VALACYCLOVIR (Direct Rx), VALACYCLOVIR (Direct _Rx), VALACYCLOVIR (Direct_Rx), VALACYCLOVIR (Golden State Medical Supply), VALACYCLOVIR (McKesson Corporation dba SKY Packaging), VALACYCLOVIR (NuCare Pharmaceuticals), VALACYCLOVIR (NuCare Pharmaceuticals), VALACYCLOVIR (NuCare Pharmaceuticals), VALACYCLOVIR (NuCare Pharmaceuticals), VALACYCLOVIR (NuCare Pharmaceuticals), VALACYCLOVIR (PD-Rx Pharmaceuticals), VALACYCLOVIR (Preferred Pharmaceuticals), VALACYCLOVIR (Preferred Pharmaceuticals), VALACYCLOVIR (Proficient Rx LP), VALACYCLOVIR (Quallent Pharmaceuticals Health LLC), VALACYCLOVIR (REMEDYREPACK), VALACYCLOVIR (REMEDYREPACK), VALACYCLOVIR (Redpharm Drug), VALACYCLOVIR (SUN PHARMACEUTICAL INDUSTRIES), VALACYCLOVIR (St. Mary's Medical Park Pharmacy), VALACYCLOVIR (Westminster Pharmaceuticals), VALACYCLOVIR (Yiling Pharmaceutical), VALACYCLOVIR HYDROCHLORIDE (A-S Medication Solutions), VALACYCLOVIR HYDROCHLORIDE (A-S Medication Solutions), VALACYCLOVIR HYDROCHLORIDE (A-S Medication Solutions), VALACYCLOVIR HYDROCHLORIDE (A-S Medication Solutions), VALACYCLOVIR HYDROCHLORIDE (ASCLEMED USA), VALACYCLOVIR HYDROCHLORIDE (American Health Packaging), VALACYCLOVIR HYDROCHLORIDE (Asclemed USA), VALACYCLOVIR HYDROCHLORIDE (Asclemed USA), VALACYCLOVIR HYDROCHLORIDE (Aurobindo Pharma Limited), VALACYCLOVIR HYDROCHLORIDE (AvPAK), VALACYCLOVIR HYDROCHLORIDE (Bryant Ranch Prepack), VALACYCLOVIR HYDROCHLORIDE (Bryant Ranch Prepack), VALACYCLOVIR HYDROCHLORIDE (Bryant Ranch Prepack), VALACYCLOVIR HYDROCHLORIDE (Bryant Ranch Prepack), VALACYCLOVIR HYDROCHLORIDE (Cardinal Health 107), VALACYCLOVIR HYDROCHLORIDE (Cipla USA), VALACYCLOVIR HYDROCHLORIDE (Jubilant Cadista Pharmaceuticals), VALACYCLOVIR HYDROCHLORIDE (Major Pharmaceuticals), VALACYCLOVIR HYDROCHLORIDE (Mylan Institutional), VALACYCLOVIR HYDROCHLORIDE (Mylan Pharmaceuticals), VALACYCLOVIR HYDROCHLORIDE (NorthStar Rx LLC), VALACYCLOVIR HYDROCHLORIDE (Northwind Pharmaceuticals), VALACYCLOVIR HYDROCHLORIDE (Northwind Pharmaceuticals), VALACYCLOVIR HYDROCHLORIDE (Northwind Pharmaceuticals), VALACYCLOVIR HYDROCHLORIDE (NuCare Pharmaceuticals), VALACYCLOVIR HYDROCHLORIDE (NuCare Pharmaceuticals), VALACYCLOVIR HYDROCHLORIDE (NuCare Pharmaceuticals), VALACYCLOVIR HYDROCHLORIDE (NuCare Pharmaceuticals), VALACYCLOVIR HYDROCHLORIDE (NuCare Pharmaceuticals), VALACYCLOVIR HYDROCHLORIDE (NuCare Pharmaceuticals), VALACYCLOVIR HYDROCHLORIDE (NuCare Pharmacuticals), VALACYCLOVIR HYDROCHLORIDE (PD-Rx Pharmaceuticals), VALACYCLOVIR HYDROCHLORIDE (PD-Rx Pharmaceuticals), VALACYCLOVIR HYDROCHLORIDE (PD-Rx Pharmaceuticals), VALACYCLOVIR HYDROCHLORIDE (PD-Rx Pharmaceuticals), VALACYCLOVIR HYDROCHLORIDE (Preferred Pharmaceuticals), VALACYCLOVIR HYDROCHLORIDE (Preferred Pharmaceuticals), VALACYCLOVIR HYDROCHLORIDE (Preferred Pharmaceuticals), VALACYCLOVIR HYDROCHLORIDE (Preferred Pharmaceuticals), VALACYCLOVIR HYDROCHLORIDE (Proficient Rx LP), VALACYCLOVIR HYDROCHLORIDE (Proficient Rx LP), VALACYCLOVIR HYDROCHLORIDE (Proficient Rx LP), VALACYCLOVIR HYDROCHLORIDE (Proficient Rx LP), VALACYCLOVIR HYDROCHLORIDE (Proficient Rx LP), VALACYCLOVIR HYDROCHLORIDE (REMEDYREPACK), VALACYCLOVIR HYDROCHLORIDE (REMEDYREPACK), VALACYCLOVIR HYDROCHLORIDE (REMEDYREPACK), VALACYCLOVIR HYDROCHLORIDE (RedPharm Drug), VALACYCLOVIR HYDROCHLORIDE (RedPharm Drug), VALACYCLOVIR HYDROCHLORIDE (Redpharm Drug), VALACYCLOVIR HYDROCHLORIDE (Redpharm Drug), VALACYCLOVIR HYDROCHLORIDE (Rising Pharma Holdings), VALACYCLOVIR HYDROCHLORIDE (ST. MARY'S MEDICAL PARK PHARMACY), VALACYCLOVIR HYDROCHLORIDE (Sportpharm), VALACYCLOVIR HYDROCHLORIDE (Sportpharm), VALACYCLOVIR HYDROCHLORIDE (TIME CAP LABORATORIES)

[Classification]
- Anatomical Therapeutic Chemical (ATC) classification > J ANTIINFECTIVES FOR SYSTEMIC USE > J05 ANTIVIRALS FOR SYSTEMIC USE > J05A DIRECT ACTING ANTIVIRALS > J05AB Nucleosides and nucleotides excl. reverse transcriptase inhibitors > J05AB11 Valaciclovir
- USP drug classification > Antivirals > Antiherpetic Agents > Valacyclovir
- Therapeutic category of drugs in Japan > 6  Agents against pathologic organisms and parasites > 62  Chemotherapeutics > 625  Antivirals > 6250  Antivirals
- Drug groups > Antiviral > DG02840  Anti-herpesvirus agent > DG00647  Valaciclovir
- Drug classes > Antiviral > DG02840  Anti-herpesvirus agent
- Antimicrobials > Antivirals > Genome replication inhibitor > Herpesvirus DNA polymerase inhibitor
- Drugs listed in the Japanese Pharmacopoeia > Chemicals
- New drug approvals in Japan [br08318.html] > Drugs with new active ingredients

[Comment]
- Active form of prodrug: Acyclovir
- Same as: C07184
- Therapeutic category: 6250
- ATC code: J05AB11
- Chemical structure group: DG00647
- Product (DG00647): D00398<JP/US> D10518<JP/US>

[Cross-references]
- CAS: 124832-27-5
- PubChem: 7847464
- LigandBox: D00398
- NIKKAJI: J1.402.670C
